cis-geranyl-CoA degradation

Organisms with evidence: Pseudomonas aeruginosa PAO1, Homo sapiens, Saccharomyces cerevisiae, Cupriavidus necator, Escherichia coli str. K-12 substr. MG1655
Source: MetaCyc
The source copy stores no step order; order and directions below are inferred from shared metabolites.

Reaction steps:
1. cis-geranyl-CoA + hydrogencarbonate + ATP => 3-(4-methylpent-3-en-1-yl)-pent-2-enedioyl-CoA + phosphate + ADP + H+ (EC 6.4.1.5; GERANOYL-COA-CARBOXYLASE-RXN)
   enzyme: cis-geranyl-CoA carboxylase [Pseudomonas aeruginosa], encoded by atuF (Q9HZV6) + atuC (Q9HZV9); cofactors: biotin
2. 3-(4-methylpent-3-en-1-yl)-pent-2-enedioyl-CoA + H2O => 3-hydroxy-3-(4-methylpent-3-en-1-yl)glutaryl-CoA (EC 4.2.1.57; ISOHEXENYLGLUTACONYL-COA-HYDRATASE-RXN)
   enzyme: isohexenyl-glutaconyl-CoA hydratase [Pseudomonas aeruginosa], encoded by atuE (Q9HZV7)
3. 3-hydroxy-3-(4-methylpent-3-en-1-yl)glutaryl-CoA => 7-methyl-3-oxooct-6-enoyl-CoA + acetate (EC 4.1.3.26; 4.1.3.26-RXN)
   enzyme: 3-hydroxy-3-isohexenylglutaryl-CoA lyase [Pseudomonas aeruginosa], encoded by liuE (PA2011)
4. 7-methyl-3-oxooct-6-enoyl-CoA + coenzyme A => 5-methylhex-4-enoyl-CoA + acetyl-CoA (EC 2.3.1.-; RXN-11917)
   enzyme: 7-methyl-3-oxo-6-octenoyl-CoA:acetyl-CoA C-acyltransferase, gene not recorded
5. 5-methylhex-4-enoyl-CoA + an oxidized unknown electron carrier => (2E)-5-methylhexa-2,4-dienoyl-CoA + a reduced unknown electron carrier (EC 1.3.99.-; RXN-11918)
   enzyme: 5-methylhex-4-enoyl-CoA dehydrogenase, gene not recorded
6. (2E)-5-methylhexa-2,4-dienoyl-CoA + H2O => 3-hydroxy-5-methylhex-4-enoyl-CoA (EC 4.2.1.-; RXN-11919)
   enzyme: (2E)-5-methylhexa-2,4-dienoyl-CoA hydratase, gene not recorded
7. 3-hydroxy-5-methylhex-4-enoyl-CoA + an oxidized unknown electron carrier => 5-methyl-3-oxo-4-hexenoyl-CoA + a reduced unknown electron carrier (EC 1.1.1.-; RXN-11920)
   enzyme: 3-hydroxy-5-methylhex-4-enoyl-CoA dehydrogenase, gene not recorded
8. 5-methyl-3-oxo-4-hexenoyl-CoA + coenzyme A => 3-methylcrotonyl-CoA + acetyl-CoA (EC 2.3.1.-; RXN-11921)
   enzyme: 3-methylcrotonyl-CoA:acetyl-CoA C-acyltransferase, gene not recorded
9. acetyl-CoA + diphosphate + AMP <=> coenzyme A + acetate + ATP (EC 6.2.1.1; ACETATE--COA-LIGASE-RXN)
   enzyme: acetyl-coA synthetase [Homo sapiens], encoded by ACAS2 (Q9NR19); inhibited by propanoate (competitive), acetoacetate (competitive); located in cytosol
   enzyme: acetyl CoA synthetase [Saccharomyces cerevisiae], encoded by ACS1 (YAL054C), ACS2 (YLR153C)
   enzyme: acetate:CoA ligase (AMP-forming) [Cupriavidus necator], encoded by acsA (H16_A2525); activated by 3-hydroxypropanoate (allosteric)
   enzyme: acetyl-CoA synthetase (AMP-forming) [Escherichia coli], encoded by acs (b4069); cofactors: Mg2+; located in cytosol
   follows step 4

Genes (9): atuF, atuC, atuE, liuE, ACAS2, ACS1, ACS2, acsA, acs

Identifier: PWY-6672
Synonyms: acyclic terpene utilization pathway
Pathway class: Terpenoid Degradation
Expected taxonomic range: Bacteria
Key reactions: cis-geranyl-CoA carboxylase
